Class: enzyme

Ligands:
1. PF-06648671 (allosteric modulator; pIC50 8.0; human; PMID 38848667)
2. AZ4800 (inhibitor, inhibition, selective; pIC50 7.6; human; PMID 22334705)
3. CHF-5074 (inhibitor, binding, selective; pEC50 4.4; human; PMID 22061640)
4. ELND006 (inhibitor, inhibition, selective; pIC50 9.5; human; PMID 23713656)
5. RO4929097 (inhibitor, inhibition, selective; pIC50 8.4; human; PMID 19773430)
6. SCH-900229 (inhibitor, inhibition; pIC50 8.9-9.0; human; PMID 24900404)
7. avagacestat (inhibitor, inhibition; pIC50 9.5; human)
8. begacestat (inhibitor, inhibition, selective; pEC50 7.8; human; PMID 19671883)
9. semagacestat (inhibitor, inhibition, selective; pIC50 7.8; human; PMID 19694467)

Target: presenilin 1
Family: A22: Presenilin
Genes: human PSEN1; mouse Psen1; rat Psen1